iECS88_1305: Reactions with no subsystem
Organism: Escherichia coli S88
27 reactions and 31 genes.

1. 6 deoxy 5 ketofructose 1 phosphate synthase 2 (from fdp), EC 2.2.1.11
   D-Fructose 1,6-bisphosphate + Methylglyoxal => 6-deoxy-5-ketofructose 1-phosphate + Glyceraldehyde 3-phosphate  (cytosol)
   Genes: fbp2

2. LPS heptose kinase II (LPS core synthesis)
   ATP + Heptosyl-phospho-heptosyl-heptosyl-kdo2-lipidA => ADP + H+ + Phospho-heptosyl-phospho-heptosyl-heptosyl-kdo2-lipidA  (cytosol)
   Genes: rfaY

3. Glucosyltransferase II (LPS core synthesis)
   Galactosyl-glucosyl-inner core oligosaccharide lipid A + UDPglucose => Glucosyl-galactosyl-glucosyl-inner core oligosaccharide lipid A + H+ + UDP  (cytosol)
   Genes: rfaI

4. Glucosyltransferase III (LPS core synthesis)
   Glucosyl-galactosyl-glucosyl-inner core oligosaccharide lipid A + UDPglucose => Glucosyl-glucosyl-galactosyl-glucosyl-inner core oligosaccharide lipid A + H+ + UDP  (cytosol)
   Genes: waaW

5. Acyl-CoA dehydrogenase (dodecanoyl-CoA)
   Dodecanoyl-CoA (n-C12:0CoA) + NAD+ => Trans-Dodec-2-enoyl-CoA + H+ + NADH  (cytosol)
   Genes: fadE

6. L-sorbosone dehydrogenase
   NADP+ + D-Sorbitol 6-phosphate => H+ + NADPH + Sorbose 1-phosphate  (cytosol)
   Genes: ECS88_4488

7. N-Acetylneuraminate pyruvate-lyase, EC 2.5.1.56
   N-Acetyl-D-mannosamine + H2O + Phosphoenolpyruvate => N-Acetylneuraminate + Phosphate  (cytosol)
   Genes: neuB

8. CTP:N-acylneuraminate cytidylyltransferase, EC 2.7.7.43
   N-Acetylneuraminate + CTP => CMP-N-acetylneuraminate + Diphosphate  (cytosol)
   Genes: neuA

9. Methylmalonate-semialdehyde dehydrogenase (propanol), EC 1.2.1.87
   CoA + NAD+ + Propanal => H+ + NADH + Propanoyl-CoA  (cytosol)
   Genes: ECS88_4675

10. Acyl-CoA dehydrogenase (hexadecanoyl-CoA)
   NAD+ + Palmitoyl-CoA (n-C16:0CoA) => H+ + Trans-Hexadec-2-enoyl-CoA + NADH  (cytosol)
   Genes: fadE

11. Nicotinate D-ribonucleotide synthase (ATP), EC 2.7.1.173
   ATP + Nicotinate D-ribonucleoside => ADP + H+ + Nicotinate D-ribonucleotide  (cytosol)
   Genes: ECS88_4396 or ECS88_4394 or ECS88_4393

12. URFGTT, EC 2.1.1.163, 2.1.1.201
   2-Octaprenyl-6-methoxy-1,4-benzoquinone + S-Adenosyl-L-methionine => 2-Octaprenyl-3-methyl-6-methoxy-1,4-benzoquinone + S-Adenosyl-L-homocysteine + H+  (cytosol)
   Genes: ubiE

13. Acyl-CoA dehydrogenase (decanoyl-CoA), EC 1.3.99.3
   Decanoyl-CoA (n-C10:0CoA) + NAD+ => Trans-Dec-2-enoyl-CoA + H+ + NADH  (cytosol)
   Genes: fadE

14. Arabino-3-hexulose-6-P Isomerase
   Arabino-3-hexulose-6-P => D-Fructose 6-phosphate  (cytosol)
   Genes: ECS88_4262

15. Acyl-CoA dehydrogenase (hexanoyl-CoA), EC 1.3.1.44
   H+ + Trans-Hex-2-enoyl-CoA + NADH => Hexanoyl-CoA (n-C6:0CoA) + NAD+  (cytosol)
   Genes: fadE

16. Acyl-CoA dehydrogenase (octanoyl-CoA), EC 1.3.99.3
   NAD+ + Octanoyl-CoA (n-C8:0CoA) => H+ + NADH + Trans-Oct-2-enoyl-CoA  (cytosol)
   Genes: fadE

17. Acyl-CoA dehydrogenase (tetradecanoyl-CoA), EC 1.3.99.3
   NAD+ + Tetradecanoyl-CoA (n-C14:0CoA) => H+ + NADH + Trans-Tetradec-2-enoyl-CoA  (cytosol)
   Genes: fadE

18. Nicotinamide ribonucleotide phosphohydrolase, EC 3.1.3.5, 3.1.3.-
   H2O + NMN => Phosphate + N Ribosylnicotinamide  (cytosol)
   Genes: ECS88_4396 or ECS88_4394 or ECS88_4393

19. 3-hydroxyisobutyryl-CoA hydrolase, EC 3.1.2.4
   (S)-3-Hydroxyisobutyryl-CoA + H2O => 3-Hydroxy-2-methylpropanoate + CoA + H+  (cytosol)
   Genes: ECS88_4526 or ECS88_4796

20. (S)-Malate:(acceptor) oxidoreductase, EC 1.1.5.4
   FAD + L-Malate => FADH2 + Oxaloacetate  (cytosol)
   Genes: mqo

21. S-adenosylmethione:2-demethylmenaquinone methyltransferase
   2-Demethylmenaquinone 8 + S-Adenosyl-L-methionine => S-Adenosyl-L-homocysteine + H+ + Menaquinone 8  (cytosol)
   Genes: ubiE

22. Pyruvate dehydrogenase (dihydrolipoamide dehydrogenase) reversible, EC 1.8.1.4
   Dihydrolipoamide C8H17NOS2 + NAD+ => H+ + Lipoamide C8H15NOS2 + NADH  (cytosol)
   Genes: ECS88_4536

23. Phenylpyruvate:oxygen oxidoreductase (hydroxylating,decarboxylating), EC 1.13.11.27
   O2 + Phenylpyruvate => 2-Hydroxyphenylacetate + CO2  (cytosol)
   Genes: ECS88_4797

24. Cellobiose transport via PEP:Pyr PTS
   Cellobiose [extracellular space] + Phosphoenolpyruvate [periplasm] => 6-Phospho-beta-D-glucosyl-(1,4)-D-glucose [cytosol] + Pyruvate [periplasm]
   Genes: ECS88_1613

25. Lysine 2,3-aminomutase, EC 5.4.3.2
   L-Lysine => (3S)-3,6-Diaminohexanoate  (cytosol)
   Genes: yjeK

26. Diguanylate cyclase
   2 GTP => Cyclic diguanosine monophosphate + 2 Diphosphate  (cytosol)
   Genes: dgc6 or dgc1 or dgc2 or dgc7 or yedQ or dgc3 or dgc4 or dgc5

27. 2,3-dehydroadipyl-CoA hydratase, EC 4.2.1.17
   2,3-dehydroadipyl-CoA + H2O => (3S)-3-Hydroxyadipyl-CoA  (cytosol)
   Genes: fadB or fadJ